L-serine biosynthesis in Salmonella agona (strain SL483)

Class: Amino-acid biosynthesis

Sub-pathway: L-serine from 3-phospho-D-glycerate
Step 2 of 3: Phosphoserine aminotransferase, gene serC (SeAg_B0982), UniProt B5F159, EC 2.6.1.52
  O-phospho-L-serine + 2-oxoglutarate = 3-phosphooxypyruvate + L-glutamate [RHEA:14329]
  4-(phosphooxy)-L-threonine + 2-oxoglutarate = (R)-3-hydroxy-2-oxo-4-phosphooxybutanoate + L-glutamate [RHEA:16573]
  Cofactors: pyridoxal 5'-phosphate
  Location: Cytoplasm
  Evidence for the pathway: by sequence model
